Candidate Homo sapiens genes, from OCR of the figure and alias matching: MAG, ULBP2, ATR, ATM

Caption: Impact of the cellular restriction factor APOBEC3 (A3) on human immunodeficiency virus-1 (HIV-1) replication. The HIV-1 replication cycle starts by infection of cells that express A3 proteins (producer cells). In the producer cells, viral infectivity factor (Vif) targets the A3 proteins for proteasomal degradation, but can also counteract the encapsidation of A3s by direct binding without degradation and by reducing the translation of A3 mRNA. If Vif is not expressed or does not bind to A3s, A3s are packaged into HIV-1 virions budding from the cells. During the next round of infection in target cells, encapsidated A3 proteins inhibit HIV-1. Single-stranded viral (−) DNA (generated by viral reverse transcription) serves as a substrate for A3-induced cytidine deamination, which causes G-to-A hypermutations in the viral (+) DNA. Additionally, the presence of A3 proteins inhibits reverse transcription and results in damaged ends in the double-stranded viral DNA. These inhibit integration. A3s also impair the integration of HIV-1 by binding directly to the integrase. The number of integrated, highly mutated proviruses is low. The base excision repair pathway replaces uracils with thymidines: Uracil-containing proviral DNA is first subject to removal of uracils by uracil DNA glycosylase (UNG) bound to Vpr. The damaged DNA activates the DNA sensors ATR and ATM, triggering the DNA damage response (DDR). The DDR can upregulate expression of ULBP2, a ligand for natural killer cell (NK) receptor NGK2D that sensitizes HIV‑infected cells to NK cell lysis. In addition, A3s improve the recognition of HIV‑infected cells by CD8+ cytotoxic T lymphocytes (CTL), as hypermutated proviruses encode mRNAs with missense and nonsense mutations that supply a pool of MHC-I-restricted HIV antigens. Killing of HIV-infected cells may result from a balance between these activating mechanisms and other viral pathways that repress cell recognition by NK cells and CTL.
Paper: Running Loose or Getting Lost: How HIV-1 Counters and Capitalizes on APOBEC3-Induced Mutagenesis through Its Vif Protein. Carsten Münk, et al. Viruses. 2012 Nov;4(11):3132-3161. PMC3509687, Figure 1
Pathway figure: Impact of the cellular restriction factor APOBEC3 (A3) on human immunodeficiency virus-1 (HIV-1) replication
